Chorismate biosynthesis in Chromobacterium violaceum (strain ATCC 12472 / DSM 30191 / JCM 1249 / CCUG 213 / NBRC 12614 / NCIMB 9131 / NCTC 9757 / MK)

Class: Metabolic intermediate biosynthesis

Sub-pathway: chorismate from D-erythrose 4-phosphate and phosphoenolpyruvate
Step 2 of 7: 3-dehydroquinate synthase, gene aroB (CV_0827), UniProt Q7NZU4, EC 4.2.3.4
  7-phospho-2-dehydro-3-deoxy-D-arabino-heptonate = 3-dehydroquinate + phosphate [RHEA:21968]
  Cofactors: NAD(+), Co(2+), Zn(2+)
  Location: Cytoplasm
  Function: Catalyzes the conversion of 3-deoxy-D-arabino-heptulosonate 7-phosphate (DAHP) to dehydroquinate (DHQ).
  Evidence for the pathway: by sequence model
Step 3 of 7: 3-dehydroquinate dehydratase, gene aroQ (CV_0987), UniProt Q7NZD5, EC 4.2.1.10
  3-dehydroquinate = 3-dehydroshikimate + H2O [RHEA:21096]
  Function: Catalyzes a trans-dehydration via an enolate intermediate.
  Evidence for the pathway: by sequence model
Step 4 of 7: Shikimate dehydrogenase (NADP(+)), gene aroE (CV_3587), UniProt Q7NS40, EC 1.1.1.25
  shikimate + NADP(+) = 3-dehydroshikimate + NADPH + H(+) [RHEA:17737]
  Evidence for the pathway: by sequence model
Step 5 of 7: Shikimate kinase, gene aroK (CV_0828), UniProt Q7NZU3, EC 2.7.1.71
  shikimate + ATP = 3-phosphoshikimate + ADP + H(+) [RHEA:13121]
  Cofactors: Mg(2+)
  Location: Cytoplasm
  Evidence for the pathway: by sequence model
Step 7 of 7: Chorismate synthase, gene aroC (CV_1187), UniProt Q7NYT5, EC 4.2.3.5
  5-O-(1-carboxyvinyl)-3-phosphoshikimate = chorismate + phosphate [RHEA:21020]
  Cofactors: FMNH2
  Evidence for the pathway: by sequence model
